Pathway: molybdopterin biosynthesis
Organism: Paraburkholderia xenovorans (strain LB400)

Class: Cofactor biosynthesis

Member: Cyclic pyranopterin monophosphate synthase, gene moaC (Bxeno_A3717), UniProt Q13UI4, EC 4.6.1.17
  (8S)-3',8-cyclo-7,8-dihydroguanosine 5'-triphosphate = cyclic pyranopterin phosphate + diphosphate [RHEA:49580]
  Evidence for the pathway: by sequence model
